Pathway: sarcosine degradation
Organism: Mus musculus (Mouse)

Class: Amine and polyamine degradation

Sub-pathway: formaldehyde and glycine from sarcosine
Step 1 of 1: Sarcosine dehydrogenase, mitochondrial, gene Sardh, UniProt Q99LB7, EC 1.5.8.3
  (6S)-5,6,7,8-tetrahydrofolyl-(gamma-L-Glu)(n) + sarcosine + oxidized [electron-transfer flavoprotein] + H(+) => (6R)-5,10-methylenetetrahydrofolyl-(gamma-L-Glu)(n) + reduced [electron-transfer flavoprotein] + glycine [RHEA:19793]
  Cofactors: FAD
  Location: Mitochondrion matrix
  Evidence for the pathway: by similarity
